EC 3.4.21.81: Streptogrisin B (BRENDA)
Reaction: Hydrolysis of proteins with trypsin-like specificity
Class: Hydrolases > Acting on peptide bonds (peptidases) > Serine endopeptidases
Synonyms: More, Streptomyces griseus protease B, Proteinase, Streptomyces griseus serine B, Pronase B, Serine proteinase B, Streptomyces griseus proteinase B, Streptomyces griseus proteinase 1, Proteinase B, SGPB, protease B, Streptogrisin B, Streptomyces griseus peptidase B, SprB

Protein in Streptomyces griseus: studied in [Henderson 1987, Bauer 1980, Christensen 1985, Jurasek 1969, Fujinaga 1982, Read 1983, Jurasek 1974, Otlewski 1990, Delbaere 1979, James 1980, Huang 1995, Johnson 1987, Bauer 1977, Elliott 2000, Baardsnes 1998, Bateman 2001, Joe 2004, Jaswal 2005, Truhlar 2004, Lee 2007, Qasim 2010, Hemmi 2011]; sprB (P00777) [Qasim 2013]
Substrates and products in Streptomyces griseus: 3 acetyl-Pro-Ala-Phe-Phe-NH2 + H2O -> acetyl-Pro-Ala-Phe-Phe + NH3 + acetyl-Pro-Ala + Phe-Phe-NH2 + acetyl-Pro-Ala-Phe + Phe-NH2 (hydrolyzed at the Ala-Phe, the Phe-Phe and the Phe-NH2 bond) [Bauer 1980]; Acetyl-Pro-Ala-Ala-Phe-NH2 + H2O -> ? (split at the amide bond as well as at the Ala-Ala bond) [Bauer 1980]; Acetyl-Pro-Ala-Gly-Phe-NH2 + H2O -> ? (split at the amide bond as well as at the Ala-Gly bond) [Bauer 1980]; Acetyl-Pro-Ala-Leu-Phe-NH2 + H2O -> Acetyl-Pro-Ala-Leu-Phe-OH + NH3 (hydrolyzed at the amide bond only) [Bauer 1980]; Acetyl-Pro-Ala-Pro-Phe-NH2 + H2O -> Acetyl-Pro-Ala-Pro-Phe-OH + NH3 (hydrolyzed at the amide bond only) [Bauer 1980]; interacts favorably with peptides with hydrophobic non-aromatic, P2 amino acid residues, leucine being optimal [Bauer 1980]; acetyl-Ala-Ala-Tyr-4-methylcoumarin 7-amide + H2O -> acetyl-Ala-Ala-Tyr + 7-amino-4-methylcoumarin [Christensen 1985]; succinyl-Ala-Ala-Pro-4-methylcoumarin 7-amide + H2O -> succinyl-Ala-Ala-Pro + 7-amino-4-methylcoumarin [Christensen 1985]; succinyl-Ala-Ala-Pro-Phe 4-nitroanilide + H2O -> succinyl-Ala-Ala-Pro-Phe + 4-nitroaniline [Christensen 1985]; succinyl-Ala-Ala-Pro-Phe-7-amido-4-methylcoumarin + H2O -> succinyl-Ala-Ala-Pro-Phe + 7-amino-4-methylcoumarin [Christensen 1985]; the catalytic preference of protease B for Phe, Tyr, Trp and leucyl-glycine peptide bonds under denaturing conditions enhances its utility in the site-specific proteolysis of insoluble or otherwise proteolysis-resistant polypeptide substrates [Johnson 1987]; N-Acetyl-L-Pro-L-Leu-p-nitroanilide + H2O -> ? [Bauer 1977]; member of the chymotrypsin superfamily of serine proteases [Elliott 2000, Baardsnes 1998]; Suc-AAPF-p-nitroanilide + H2O -> ? [Elliott 2000]; Suc-AAPF-SBzl + H2O -> Suc-AAPF + phenylmethanethiol [Elliott 2000]; Sc-AAPF-p-nitroanilide + H2O -> ? [Joe 2004]; Sc-AAPF-SBn + FAASF-NH2 -> ? (product: ligation to nonapeptide by mutant S195A/T213L/F228H) [Joe 2004]; Sc-AAPF-SBn + H2O -> ? [Joe 2004]; succinyl-L-Ala-L-Ala-L-Pro-L-Asp-4-nitroanilide + H2O -> succinyl-L-Ala-L-Ala-L-Pro-L-Asp + 4-nitroaniline (extremely poor substrate at pH 8 but becomes a moderately good substrate at pH 5.5) [Qasim 2010]; succinyl-L-Ala-L-Ala-L-Pro-L-Leu-4-nitroanilide + H2O -> succinyl-L-Ala-L-Ala-L-Pro-L-Leu + 4-nitroaniline (optimum at pH 7.5-8.0) [Qasim 2010]; succinyl-L-Ala-L-Ala-L-Pro-L-Lys-4-nitroanilide + H2O -> succinyl-L-Ala-L-Ala-L-Pro-L-Lys + 4-nitroaniline (optimum at pH 10.0) [Qasim 2010]
Substrates and products in Streptomyces griseus: OMSVP3 + H2O -> ? (ovomucoid third domain from silver pheasant, potent inhibitor of chymotrypsin, subtilisin, and elastase; product: cleavage between residues Met18-Glu19) [Hemmi 2011]; OMSVP3 mutant P14C/N39C + H2O -> ? (disulfide variant of the ovomucoid third domain from silver pheasant carrying an engineered Cys14-Cys39 bond near the reactive site; product: cleavage between residues Met18-Glu19. P14C/N39C can be selectively cleaved by Streptomyces griseus protease B at the reactive site of OMSVP3 to form a reactive site modified inhibitor. The conversion rate of P14C/N39C is much faster than that for wild type under any pH condition. The reactive site modified form of P14C/N39C is thermodynamically more stable than the intact one) [Hemmi 2011]; succinyl-Ala-Ala-Pro-X-4-nitroanilide + H2O -> ? [Qasim 2013]; succinyl-Ala-Ala-Pro-X-7-amido-4-methylcoumarin + H2O -> ? [Qasim 2013]
Inhibitors (-) in Streptomyces griseus: Bovine pancreatic trypsin inhibitor (Kunitz) [Christensen 1985]; Soybean trypsin inhibitor [Christensen 1985]; Streptomyces subtilisin inhibitor [Christensen 1985]; Third domain of the ovomucoid inhibitor from turkey [Fujinaga 1982]; Squash inhibitor [Jurasek 1974]; N-tert-Butyloxycarbonyl-glycyl-L-leucyl-L-phenylalanine chloromethyl ketone [James 1980]; N-tert-Butyloxycarbonyl-L-alanylglycyl-L-phenylalanine chloromethyl ketone [James 1980]; the enzyme is active in presence of guanidinium chloride [Johnson 1987]; Turkey ovomucoid third domain (OMTKY3, inhibitor for serine peptidases) [Lee 2007]; design of inhibitors based on turkey ovomucoid third domain OMTKY3. Variant 13D14Y15G18I19K21-OMTKY3 displays a Gly residue in position P1 and represents the strongest possible inhibitor due to consensus contacts to the enzyme. Inhibitor has significantly higher DeltaGo value for protease B than that for protease A and inhibits protease B 10 times more strongly than protease A; OMTKY3 inhibitor variant screening, overview [Qasim 2013]; protein inhibitor S13D14Y15-OMTKY3 (a OMTKY3 mutant variant, recombinantly produced in Escherichia coli strain RV308 and purified, strong inhibition, overview) [Qasim 2013]; protein inhibitor S13D14Y15G18I19K21-OMTKY3 (a OMTKY3 mutant variant, recombinantly produced in Escherichia coli strain RV308 and purified, strong inhibition, overview. S13D14Y15G18I19K21 OMTKY3 inhibits Streptomyces griseus protease B 10times more strongly than Streptomyces griseus protease A, EC 3.4.21.80) [Qasim 2013]
KM in Streptomyces griseus: 1.4 mM for Acetyl-Pro-Ala-Leu-Phe-NH2 [Bauer 1980]; 2.4 mM for Acetyl-Pro-Ala-Pro-Phe-NH2 [Bauer 1980]; 0.098 mM for succinyl-Ala-Ala-Pro-Phe-7-amido-4-methylcoumarin [Christensen 1985]; 0.101 mM for succinyl-Ala-Ala-Pro-Phe 4--nitroanilide [Christensen 1985]; 0.15 mM for Acetyl-Ala-Ala-Tyr-4-methylcoumarin 7-amide [Christensen 1985]; 0.062 mM for Suc-AAPF-p-nitroanilide (pH 8.0, 25°C, native SGPB) [Elliott 2000]; 0.3 mM for Suc-AAPF-p-nitroanilide (pH 8.0, 25°C, mutant S195G) [Elliott 2000]; 0.5 mM for Suc-AAPF-p-nitroanilide (pH 8.0, 25°C, mutant S195A) [Elliott 2000]
kcat in Streptomyces griseus: 6.7 s-1 for Acetyl-Pro-Ala-Pro-Phe-NH2 [Bauer 1980]; 7.1 s-1 for Acetyl-Pro-Ala-Leu-Phe-NH2 [Bauer 1980]; 0.04 s-1 for Acetyl-Ala-Ala-Tyr-4-methylcoumarin 7-amide [Christensen 1985]; 3.3 s-1 for succinyl-Ala-Ala-Pro-Phe-7-amido-4-methylcoumarin [Christensen 1985]; 153 s-1 for succinyl-Ala-Ala-Pro-Phe 4-nitroanilide [Christensen 1985]; 0.066 s-1 for Suc-AAPF-p-nitroanilide (pH 8.0, 25°C, mutant S195G) [Elliott 2000]; 0.474 s-1 for Suc-AAPF-p-nitroanilide (pH 8.0, 25°C, mutant S195A) [Elliott 2000]; 1880 s-1 for Suc-AAPF-p-nitroanilide (pH 8.0, 25°C, native SGPB) [Elliott 2000]; 1884 s-1 for Suc-AAPF-p-nitroanilide (pH 8.0, 25°C, native SGPB) [Elliott 2000]
kcat/KM in Streptomyces griseus: 740 mM-1 s-1 for succinyl-L-Ala-L-Ala-L-Pro-L-Asp-4-nitroanilide (pH 8.0, 22°C) [Qasim 2010]; 10700 mM-1 s-1 for succinyl-L-Ala-L-Ala-L-Pro-L-Asp-4-nitroanilide (pH 4.0, 22°C) [Qasim 2010]; 28200 mM-1 s-1 for succinyl-L-Ala-L-Ala-L-Pro-L-Leu-4-nitroanilide (pH 4.0, 22°C) [Qasim 2010]; 25000000 mM-1 s-1 for succinyl-L-Ala-L-Ala-L-Pro-L-Leu-4-nitroanilide (pH 8.0, 22°C) [Qasim 2010]
Localisation in Streptomyces griseus: extracellular [Henderson 1987]
Source tissue in Streptomyces griseus: commercial preparation [Jurasek 1969]; commercial preparation (requires further purification) [Qasim 2013]
Post-translational modification in Streptomyces griseus: enzyme has effective pro-regions to facilitate folding [Truhlar 2004]
Variants in Streptomyces griseus: S195A (active-site variant of protease B with peptide-ligation activity) [Elliott 2000]; S195C (active-site variant of protease B with peptide-ligation activity) [Elliott 2000]; S195G (active-site variant of protease B with peptide-ligation activity) [Elliott 2000]; S195G/H57N (active-site variant of protease B with peptide-ligation activity) [Elliott 2000]; S195A/T213L/F228H (i.e. streptoligase, catalyzes peptide ligation efficiently. Ligation proceeds via an acyl-enzyme intermediate involving H57. Mutant exhibits half-life for unfolding of 16.3 min at 55°C in the absence of stabilizing substrates) [Joe 2004]; introduction of site-specific disulfide bonds into the flexible N-terminal loop of natural Kazal-type inhibitors to characterize the thermodynamics of the reactive site peptide bond hydrolysis. Mutant P14C/N39C is a disulfide variant of the ovomucoid third domain from silver pheasant carrying an engineered Cys14Cys39 bond near the reactive site. The conversion rate of P14C/N39C by streptogrisin B is much faster than that for wild type under any pH condition [Hemmi 2011]
Subunits in Streptomyces griseus: monomer (1 * 18412, Streptomyces griseus, amino acid sequence) [Jurasek 1974]; monomer (1 * 18600, SDS-PAGE) [Elliott 2000]; enzyme folds to native state that is thermodynamically marginally stable, apparent stability arises kinetically from unfolding free energy barriers. Enzyme has effective pro-regions to facilitate folding [Truhlar 2004]
Molecular weight in Streptomyces griseus: amino acid sequence of cysteic acid peptides from peptic digest [Jurasek 1969]; 18410 Da (Streptomyces griseus, amino acid sequence) [Jurasek 1974]; 18412 Da (1 * 18412, Streptomyces griseus, amino acid sequence) [Jurasek 1974]; 18600 Da [Elliott 2000]
pH optimum in Streptomyces griseus: 6 (hydrolysis reaction) [Joe 2004]; 8.8-9.2 (ligation reaction of mutant S195A/T213L/F228H) [Joe 2004]; 5.5-6 (substrate succinyl-L-Ala-L-Ala-L-Pro-L-Asp-4-nitroanilide) [Qasim 2010]; 7.5-8 (substrate succinyl-L-Ala-L-Ala-L-Pro-L-Leu-4-nitroanilide) [Qasim 2010]; 10 (substrate succinyl-L-Ala-L-Ala-L-Pro-L-Lys-4-nitroanilide) [Qasim 2010]; 5-8.3 (assay at) [Qasim 2013]
Temperature optimum in Streptomyces griseus: 37 °C (assay at) [Bauer 1980]
Temperature range in Streptomyces griseus: ratio of ligation to hydrolysis by mutant S195A/T213L/F228H decreases with increase in temperature from 30°C to 60°C [Joe 2004]
Thermal stability in Streptomyces griseus: 37-45 °C (mutant S195A, completely inactivated in less than 1 min at 45°C, less than 20 min at 37°C) [Elliott 2000]; 55 °C (native SGPB, half-life 8.3 min) [Elliott 2000]; 55 °C (mutant S195A/T213L/F228H, half-life for unfolding of 16.3 min in the absence of stabilizing substrates) [Joe 2004]; study of temperature-dependences of the folding and unfolding kinetics without enzyme pro region [Jaswal 2005]
Stability in Streptomyces griseus: Stable in presence of 6.0 M guanidinium chloride [Johnson 1987]
Organic solvents in Streptomyces griseus: guanidine-HCl (8 M, extremely stable) [Elliott 2000]; urea (6 M, extremely stable) [Elliott 2000]
Crystal structure in Streptomyces griseus: structure of the complex of protease B with the third domain of the ovomucoid inhibitor from turkey at 1.8 A resolution [Fujinaga 1982, Read 1983]; structure at 2.8 A resolution [Delbaere 1979]; crystal structure of protease B with tripeptide chloromethyl ketone inhibitors [James 1980]; crystal structures of Leu18, Ala18, and Gly18 variants of turkey ovomucoid inhibitor third domain complexed with proteinase B [Huang 1995]; crystal structure in complex with turkey ovomucoid thir domain backbone variants OMTKY3-Pro18I and OMTKY3-psi[COO]-Leu18I [Bateman 2001]; bound to wild type OMTKY3 and to the Ala32I variant, by the hanging-drop vapor-diffusion method, SGPB and OMTKY3 Ala32I forms a 1 : 2 complex in the crystal [Lee 2007]
Cloning in Streptomyces griseus: gene structure [Henderson 1987]; active-site variant genes clones in the Escherichia coli/Bacillus subtilis shuttle vector pEB-11 and expressed in Bacillus subtilis DB104 [Elliott 2000]; genes constructed which encodes deletions at the amino-terminal end of the propeptide, deletions to the 76-amino-acid propeptide of SGPB cause an incremental loss in the production of the mature enzyme [Baardsnes 1998]
Purification in Streptomyces griseus: mutants S195A and S195G [Elliott 2000]; purified from Pronase [Lee 2007]; purified from a commercial preparation of Pronase [Qasim 2010]; further purification of a commercial preparation [Qasim 2013]
Renaturation in Streptomyces griseus: study of temperature-dependencies of the folding and unfolding kinetics without enzyme pro region. Enzyme shows a maximal unfolding cooperativity and slow rate of global unfolding [Jaswal 2005]
Names used in Streptomyces griseus: a component of pronase, and a homologue of alpha-lytic endopeptidase, distinct from Streptomyces trypsin [Jurasek 1969]; protease B [Elliott 2000, Baardsnes 1998]; SGPB [Elliott 2000, Baardsnes 1998, Bateman 2001, Qasim 2013]; Proteinase B [Bateman 2001]; Streptogrisin B [Lee 2007]; Streptomyces griseus peptidase B (SGPB) [Lee 2007]; SprB [Qasim 2013]; Streptomyces griseus protease B [Qasim 2013]

Protein in synthetic construct: studied in [Butala 2009]
Substrates and products in synthetic construct: upon the formation of the tetrahedral intermediate, residues Glu192A to Gly193 of SGPB move towards the alpha-carboxylate O of residue P1 of the bound species, and adjustments in the side-chain conformational angles of His57 and Ser195 of SGPB favor the progression of the catalytic mechanism of SGPB [Butala 2009]
Crystal structure in synthetic construct: native crystal structures at pH 4.2 at a resolution of 1.18 A, and at pH 7.3 at a resolution of 1.23 A. At pH 4.2 the enzyme is assigned as a tetrapeptide, Asp-Ala-Ile-Tyr, whereas at pH 7.3 it is assigned as a tyrosine molecule and a leucine molecule existing at equal occupancies in both of the SGPB molecules in the asymmetric unit [Butala 2009]
Names used in synthetic construct: SGPB [Butala 2009]

References:
[Henderson 1987] Henderson, G.; Krygsman, P.; Liu, C.J.; Davey, C.C.; Malek, L.T. Characterization and structure of genes for proteases A and B from Streptomyces griseus (1987), J. Bacteriol., 169, 3778-3784.
[Bauer 1980] Bauer, C.A. Active centers of alpha-chymotrypsin and of Streptomyces griseus proteases 1 and 3. S2-P2 enzyme-substrate interactions (1980), Eur. J. Biochem., 105, 565-570.
[Christensen 1985] Christensen, U.; Ishida, S.; Ishii, S.I.; Mitsui, Y.; Iitaka, Y.; McClarin, J.; Langridge, R. Interactions of Streptomyces subtilisin inhibitor with Streptomyces griseus proteases A and B. Enzyme kinetic and computer simulation studies (1985), J. Biochem., 98, 1263-1274.
[Jurasek 1969] Jurasek, L.; Fackre, D.; Smillie, L.B. Remarkable homology about the disulfide bridges of a trypsin-like enzyme from Streptomyces griseus (1969), Biochem. Biophys. Res. Commun., 37, 99-105.
[Fujinaga 1982] Fujinaga, M.; Read, R.J.; Sielecki, A.; Ardelt, W.; Laskowski, M.; James, M.N.G. Refined crystal structure of the molecular complex of Streptomyces griseus protease B, a serine protease, with the third domain of the ovomucoid inhibitor from turkey (1982), Proc. Natl. Acad. Sci. USA, 79, 4868-4872.
[Read 1983] Read, R.J.; Fujinaga, M.; Sielecki, A.R.; James, M.N.G. Structure of the complex of Streptomyces griseus protease B and the third domain of the turkey ovomucoid inhibitor at 1.8-A resolution (1983), Biochemistry, 22, 4420-4433.
[Jurasek 1974] Jurasek, L.; Carpenter, M.R.; Smillie, L.B.; Gertler, A.; Levy, S.; Ericsson, L.H. Amino acid sequence of Streptomyces griseus protease B, A MAJOR COMPONENT OF Pronase (1974), Biochem. Biophys. Res. Commun., 61, 1095-1100.
[Otlewski 1990] Otlewski, J.; Zbyryt, T.; Krokoszynska, I.; Wilusz, T. Inhibition of serine proteinases by squash inhibitors (1990), Biol. Chem. Hoppe-Seyler, 371, 589-594.
[Delbaere 1979] Delbaere, D.T.J.; Brayer, G.D.; James, M.N.G. The 2.8 A resolution structure of Streptomyces griseus protease B and its homology with alpha-chymotrypsin and Streptomyces griseus protease A (1979), Can. J. Biochem., 57, 135-144.
[James 1980] James, M.N.G.; Brayer, G.D.; Delbaere, L.T.J.; Sielecki, A.R. Crystal structure studies and inhibition kinetics of tripeptide chloromethyl ketone inhibitors with Streptomyces griseus protease B (1980), J. Mol. Biol., 139, 423-438.
[Huang 1995] Huang, K.; Wuyuan, L.; Anderson, S.; Laskowski, M.; James, M.N.G. Water molecules participate in proteinase-inhibitor interactions: crystal structures of Leu18, Ala18, and Gly18 variants of turkey ovomucoid inhibitor third domain complexed with Streptomyces griseus proteinase B (1995), Protein Sci., 4, 1985-1997.
[Johnson 1987] Johnson, E.R.; Lamkin, R.M.; Jordan, K.J.; Gordon, J.A.; Lindley, B.R. Determination of the cleavage specificity of Streptomyces griseus protease B in the presence of guanidinium chloride (1987), Int. J. Pept. Protein Res., 30, 170-176.
[Bauer 1977] Bauer, C.A. Purity and pH-dependence of Streptomyces griseus protease 1 (1977), Acta Chem. Scand. B, 31, 637-639.
[Elliott 2000] Elliott, R.J.; Bennet, A.J.; Braun, C.A.; MacLeod, A.M.; Borgford, T.J. Active-site variants of Streptomyces griseus protease B with peptide-ligation activity (2000), Chem. Biol., 7, 163-171.
[Baardsnes 1998] Baardsnes, J.; Sidhu, S.; MacLeod, A.; Elliott, J.; Morden, D.; Watson, J.; Borgford, T. Streptomyces griseus protease B: secretion correlates with the length of the propeptide (1998), J. Bacteriol., 180, 3241-3244.
[Bateman 2001] Bateman, K.S.; Huang, K.; Anderson, S.; Lu, W.; Qasim, M.A.; Laskowski, M.Jr.; James, M.N. Contribution of peptide bonds to inhibitor-protease binding: crystal structures of the turkey ovomucoid third domain backbone variants OMTKY3-Pro18I and OMTKY3-psi[COO]-Leu18I in complex with Streptomyces griseus proteinase B (SGPB) and the structure of the free inhibitor, OMTKY-3-psi[CH2NH2+]-Asp19I (2001), J. Mol. Biol., 305, 839-849.
[Joe 2004] Joe, K.; Borgford, T.J.; Bennet, A.J. Generation of a thermostable and denaturant-resistant peptide ligase (2004), Biochemistry, 43, 7672-7677.
[Jaswal 2005] Jaswal, S.S.; Truhlar, S.M.; Dill, K.A.; Agard, D.A. Comprehensive analysis of protein folding activation thermodynamics reveals a universal behavior violated by kinetically stable proteases (2005), J. Mol. Biol., 347, 355-366.
[Truhlar 2004] Truhlar, S.M.E.; Cunningham, E.L.; Agard, D.A. The folding landscape of Streptomyces griseus protease B reveals the energetic costs and benefits associated with evolving kinetic stability (2004), Protein Sci., 13, 381-390.
[Lee 2007] Lee, T.W.; Qasim, M.A.; Laskowski, M.; James, M.N. Structural insights into the non-additivity effects in the sequence-to-reactivity algorithm for serine peptidases and their inhibitors (2007), J. Mol. Biol., 367, 527-546.
[Butala 2009] Butala, M.; Zgur-Bertok, D.; Busby, S.J. The bacterial LexA transcriptional repressor (2009), Cell. Mol. Life Sci., 66, 82-93.
[Qasim 2010] Qasim, M.A.; Song, J.; Markley, J.L.; Laskowski, M. Cleavage of peptide bonds bearing ionizable amino acids at P(1) by serine proteases with hydrophobic S(1) pocket (2010), Biochem. Biophys. Res. Commun., 400, 507-510.
[Hemmi 2011] Hemmi, H.; Kumazaki, T.; Kojima, S.; Yoshida, T.; Ohkubo, T.; Yokosawa, H.; Miura, K.; Kobayashi, Y. Increasing the hydrolysis constant of the reactive site upon introduction of an engineered Cys14-Cys39 bond into the ovomucoid third domain from silver pheasant (2011), J. Pept. Sci., 17, 595-600.
[Qasim 2013] Qasim, M.A.; Wang, L.; Qasim, S.; Lu, S.; Lu, W.; Wynn, R.; Yi, Z.P.; Laskowski, M. Additivity-based design of the strongest possible turkey ovomucoid third domain inhibitors for porcine pancreatic elastase (PPE) and Streptomyces griseus protease B (SGPB) (2013), FEBS Lett., 587, 3021-3026.